Reaction: EG12121-MONOMER + phosphate = RSSB-P
Not balanced or not checked.
Compounds:
- EG12121-MONOMER (MNXM511691; seedM:cpd29237)
- phosphate (MNXM9; chebi:43474), HO4P, charge -2, SMILES [H]OP(=O)([O-])[O-]
- RSSB-P (MNXM681215; seedM:cpd29561)

The same reaction in each source database:
- ModelSEED: Phosphate + EG12121-MONOMER = RSSB-P

Names: RXN0-3341.c

Source identifiers: ModelSEED rxn28653
MetaNetX MNXR178423
